Delayed sleep phase disorder
KEGG disease H00689
Category: Nervous system disease

Delayed sleep phase disorder (DSPD) is characterized by a 3 to 6-hour delayed sleep schedule relative to the desired. The single nucleotide polymorphism (Ala129Thr) in Arylalkylamine N-acetyltransferase (AANAT), a rate-limiting enzyme in melatonin synthesis, has been identified in patients with delayed sleep phase disorder.

Genes
- CRY1 (cryptochrome circadian regulator 1)

Pathways
- Tryptophan metabolism (hsa00380)
- Circadian rhythm (hsa04710)

Classification
- Human diseases in ICD-11 classification > 07 Sleep-wake disorders > Circadian rhythm sleep-wake disorders > 7A60  Delayed sleep-wake phase disorder

Cross-references
- ICD-11: 7A60
- MeSH: D020178
- OMIM: 614163

References
- Barion A. Circadian rhythm sleep disorders. Dis Mon 57:423-37 (2011) PMID:21929966 [descritpion]
- Bjorvatn B and Pallesen S. A practical approach to circadian rhythm sleep disorders. Sleep Med Rev 13:47-60 (2009) PMID:18845459 [descritpion]
- Hohjoh H et al. Significant association of the arylalkylamine N-acetyltransferase ( AA-NAT) gene with delayed sleep phase syndrome. Neurogenetics 4:151-3 (2003) PMID:12736803 [gene]
- Patke A et al. Mutation of the Human Circadian Clock Gene CRY1 in Familial Delayed Sleep Phase Disorder. Cell 169:203-215.e13 (2017) PMID:28388406 [CRY1]
